# RBM24
Type: protein
Organism: Homo sapiens
Identifier: Q9BX46
Protein name: RNA-binding protein 24

Curated causal relations that act on it:
STK38 (Serine/threonine-protein kinase 38) up-regulates the activity of RBM24 by phosphorylation.
  Evidence (PMID 28322254; Homo sapiens): Phosphorylation of Rbm24 by Stk38 is crucial for the maintenance of cardiac sarcomeric gene expression in cardiac cells. These results indicated that Stk38 increases Rbm24 protein stability probably by interfering with the ubiquitin-proteasome protein degradation pathway.